Relations of Homo sapiens ZSCAN30 in Comparative Toxicogenomics Database, through Pathway Commons
Pathway Commons computed the links between genes from records about chemicals. Many just mean that two genes share a chemical or a treatment in the cited papers.

ZSCAN30 has its expression controlled by NOG [PMID 27188386].
ZSCAN30 is affected by benzo[a]pyrene [PMID 27901495]; bisphenol A [PMID 20170705, 25181051]; copper(II) sulfate [PMID 19549813]; dorsomorphin [PMID 27188386]; doxorubicin [PMID 29803840]; lead(0) [PMID 19921347]; phenylmercury acetate [PMID 26272509, 27188386]; silicon dioxide [PMID 34973136]; sodium arsenite [PMID 34032870, 37682722]; titanium dioxide [PMID 34973136]; urethane [PMID 28818685]; valproic acid [PMID 23179753, 26272509, 27188386].